3-oxo-C85-cis-methoxy-mycolate-pks13 (cpd22067) in ModelSEED biochemistry

formula C85H165O3R, charge 0; SMILES *C(=O)C(CCCCCCCCCCCCCCCCCCCCCCCCCC)C(=O)CCCCCCCCCCCCCCCC1CC1CCCCCCCCCCCCCCCCC(OC)C(C)CCCCCCCCCCCCCCCCCC

Synonyms: a 3-oxo-C85-cis-methoxy-mycolate-[pks13]

MetaCyc 3-oxo-C85-cis-methoxy-mycolate-pks13

Formed in:
- 2-carboxyl-cerotoyl-pks13 + cis-methoxy-meroacyl-pks13-ks <=> CO2 + 3-oxo-C85-cis-methoxy-mycolate-pks13 (rxn26715, EC 2.1.1.-)
- H+ + RH + CPD1G-204 + 2-carboxyl-cerotoyl-CoA <=> CoA + CO2 + AMP + 3-oxo-C85-cis-methoxy-mycolate-pks13 (rxn40798)
Consumed in:
- 2 H+ + 3-oxo-C85-cis-methoxy-mycolate-pks13 <=> C85-cis-methoxy-mycolate-pks13 (rxn26566, EC 1.-.-.-)